SLC5A5 (Homo sapiens): relations recorded in Comparative Toxicogenomics Database
This database curates links between chemicals and genes. Its gene-to-gene pairs are inferred by rule, often only because both genes are linked to the same chemical, so the cited papers may not show a direct effect.

SLC5A5 catalyses a step that precedes the step catalysed by TPO [PMID 15671536, 15850642, 15941870, 16234306, 25595679].
SLC5A5 changes the state of PTK2 [PMID 17173243, 17332617, 17408651, 17967635, 27979590].
SLC5A5 controls production of sodium iodide [PMID 15347726].
SLC5A5 has its expression controlled by BRAF [PMID 26751190]; ESR1 [PMID 16730657]; NOTCH1 [PMID 23594881]; TSHB [PMID 16030158, 26751190].
SLC5A5 is affected by 1,3-benzothiazole-2-thiol [PMID 27979590]; 2,2',4,4'-Tetrabromodiphenyl ether [PMID 27979590]; 2,3',4,4',5-Pentachlorobiphenyl [PMID 25644787, 26519956, 36450500]; 3-isobutyl-1-methyl-7H-xanthine [PMID 16439463]; 4,4'-diisothiocyano-trans-stilbene-2,2'-disulfonic acid [PMID 12541134]; 5-Nitro-2-(3-phenylpropylamino)benzoic acid [PMID 27979590]; 5-aza-2'-deoxycytidine [PMID 17967635, 19524134]; 5-azacytidine [PMID 16954431, 17164311]; 9-cis-retinoic acid [PMID 16954431]; ATP [PMID 16439463]; Butylbenzyl phthalate [PMID 16257484]; Di-n-octyl phthalate [PMID 16257484]; Diisodecyl phthalate [PMID 16257484]; LY294002 [PMID 20300827, 25644787]; Licochalcone B [PMID 33647349]; N(alpha)-methyl-L-tryptophan [PMID 31054353]; Resveratrol [PMID 21738342, 23594881]; aflatoxin B1 [PMID 30157460]; all-trans-retinoic acid [PMID 16234306, 16439463, 16954431, 17045167, 17332617, 19524134 and 2 more]; amiodarone [PMID 18020914]; benzo[a]pyrene [PMID 27901495]; benzo[a]pyrene diol epoxide I [PMID 19150397]; carbamazepine [PMID 20300827]; colforsin daropate hydrochloride [PMID 16439463, 16837620, 16954431]; cortisol [PMID 16439463].
SLC5A5 is affected by cycloheximide [PMID 17164311]; cypermethrin [PMID 27979590]; deltamethrin [PMID 27979590]; depsipeptide [PMID 16954431]; dexamethasone [PMID 16234306, 16954431]; dibutyl phthalate [PMID 16257484, 27979590]; dysidenin [PMID 12488351]; efavirenz [PMID 16030158]; ethylparaben [PMID 37690743]; genistein [PMID 21738342]; indometacin [PMID 27979590]; mancozeb [PMID 27979590]; methimazole [PMID 21800831, 22342233, 25962731]; metiram [PMID 27979590]; mibolerone [PMID 14633711]; mono(2-ethylhexyl) phthalate [PMID 36005737]; nevirapine [PMID 16030158]; ouabain [PMID 12541134]; perchlorate [PMID 12601449, 14633711, 15347726, 15850642, 15941870, 16500013]; quercetin [PMID 21738342]; sodium bromide [PMID 12488351]; sodium chlorate [PMID 12488351]; sodium iodide [PMID 12488351]; sodium perchlorate [PMID 12488351, 12489024, 12541134, 12586784, 15221289, 15520214 and 1 more]; sodium thiocyanate [PMID 12488351, 27979590].
SLC5A5 is affected by tazarotene [PMID 16954431]; tebuconazole [PMID 30458266]; tetraoxorhenate(1-) [PMID 12488351]; theophylline [PMID 19409042]; thiocyanate [PMID 15850642]; trichostatin A [PMID 16954431]; triclocarban [PMID 27979590]; troglitazone [PMID 15785241, 16954431]; valproic acid [PMID 16954431, 19136453, 21427059]; vemurafenib [PMID 26751190]; vorinostat [PMID 26751190]; wortmannin [PMID 20300827].